Albutoin (USAN/INN)
KEGG drug D02797
Also called: Euprax (TN)

## Properties
Formula: C10H16N2OS
Exact mass: 212.0983
Mol weight: 212.31

## Efficacy
Anticonvulsant

## Class
Neuropsychiatric agent
DG03199  Antiepileptic agent
DG02031  Hydantoin antiepileptic

## Classification
Drug groups > Neuropsychiatric agent > DG03199  Antiepileptic agent > DG02031  Hydantoin antiepileptic

## Cross-references
CAS: 830-89-7
PubChem: 17396955
LigandBox: D02797
NIKKAJI: J7.130G
